Wiskott-Aldrich syndrome
KEGG disease H01523
Category: Immune system disease

The Wiskott-Aldrich syndrome (WAS) is a rare X-linked recessive immunodeficiency disorder, caused by mutations in the Wiskott-Aldrich syndrome protein (WASP) gene, and characterised by thrombocytopenia, small platelets, eczema, and recurrent infections associated with increased risk of autoimmunity and malignancy disorders. Recent research suggested that the WIPF1-encoded protein WIP binds to the region of WASP which is frequently mutated in patients with this disease, and WIP mutations themselves lead to an immunological disorder resembling Wiskott-Aldrich syndrome.

## Genes
- (WAS1) WAS (WASP actin nucleation promoting factor)
- (WAS2) WIPF1 (WAS/WASL interacting protein family member 1)

## Pathways
- Endocytosis (hsa04144)

## Parent group
- Other well-defined immunodeficiency syndromes
- Primary immunodeficiency disease

## Classification
- Human diseases in ICD-11 classification > 03 Diseases of the blood or blood-forming organs > Coagulation defects, purpura or other haemorrhagic or related conditions > 3B62  Qualitative platelet defects

## Comment
- X-linked thrombocytopenia (H00978) is an allelic variant of WAS which presents with a milder phenotype, generally limited to thrombocytopenia.
- See also H00107 Other well-defined immunodeficiency syndromes.

## Cross-references
- ICD-11: 3B62.0Y
- MeSH: D014923
- OMIM: 301000 614493

## References
- Derry JM et al. Isolation of a novel gene mutated in Wiskott-Aldrich syndrome. Cell 78:635-44 (1994) PMID:8069912 [WAS]
- Lanzi G et al. A novel primary human immunodeficiency due to deficiency in the WASP-interacting protein WIP. J Exp Med 209:29-34 (2012) PMID:22231303 [WIPF1]
